Maff: innate immunity interactions
Curated in InnateDB. Organism: Mus musculus.

- Maff physically associates with Il6 promoter (physical association; Il6 DNA). chromatin immunoprecipitation assay, bone marrow macrophage, femur, PMID 24994901